SALL2 (sal-like 2 (Drosophila))
Signalling relations curated in SPIKE. Organism: Homo sapiens.

- Interacts with: CEP76 (Y2H) [PMID 16189514, 17145710]; ZMIZ2 (Y2H) [PMID 16189514]; NGFR (IP) [PMID 19131967]; EWSR1 (IP) [PMID 16189514, 16713569]